Organism: Persephonella marina (strain DSM 14350 / EX-H1)

Sub-pathway: L-tryptophan from chorismate
Step 2 of 5: Anthranilate phosphoribosyltransferase, gene trpD (PERMA_1396), UniProt C0QR68, EC 2.4.2.18
  N-(5-phospho-beta-D-ribosyl)anthranilate + diphosphate = 5-phospho-alpha-D-ribose 1-diphosphate + anthranilate [RHEA:11768]
  Cofactors: Mg(2+)
  Function: Catalyzes the transfer of the phosphoribosyl group of 5-phosphorylribose-1-pyrophosphate (PRPP) to anthranilate to yield N-(5'-phosphoribosyl)-anthranilate (PRA).
  Evidence for the pathway: by sequence model

Pathway: L-tryptophan biosynthesis (amino-acid biosynthesis) in Persephonella marina (strain DSM 14350 / EX-H1).
